MNXR145985: phosphatidylglycerol phosphate phosphatase (periplasm, n-C18:0)

Reaction: Phosphatidylglycerol dioctadecanoyl (MNXM737494) + phosphate (MNXM9) = Phosphatidylglycerophosphate dioctadecanoyl (MNXM739999) + H2O (WATER)
Not balanced or not checked.
EC numbers: 3.1.3.27 (phosphatidylglycerophosphatase)

The same reaction in each source database:
- ModelSEED rxn09106 (phosphatidylglycerol phosphate phosphatase (periplasm, n-C18:0); PGPP180pp; phosphatidylglycerol phosphate phosphatase (n-C18:0)): H2O + Phosphatidylglycerophosphate dioctadecanoyl = Phosphate + H+ + Phosphatidylglycerol dioctadecanoyl
- ModelSEED rxn39056 (phosphatidylglycerol phosphate phosphatase (n-C18:0); PGPP180): H2O + Phosphatidylglycerophosphate dioctadecanoyl = Phosphate + H+ + Phosphatidylglycerol dioctadecanoyl
